S-adenosyl-L-methionine biosynthesis in Streptococcus pneumoniae serotype 19F (strain G54)

Class: Amino-acid biosynthesis

Sub-pathway: S-adenosyl-L-methionine from L-methionine
Step 1 of 1: S-adenosylmethionine synthase, gene metK (SPG_0694), UniProt B5E364, EC 2.5.1.6
  L-methionine + ATP + H2O = S-adenosyl-L-methionine + phosphate + diphosphate [RHEA:21080]
  Cofactors: Mg(2+), K(+)
  Location: Cytoplasm
  Evidence for the pathway: by sequence model
